Target: Inducible NOS
Class: enzyme
Family: Nitric oxide synthases
Genes: human NOS2; mouse Nos2; rat Nos2

Ligands:
1. 1400W (inhibitor, inhibition, selective; pIC50 8.2; human; PMID 9030556)
2. 2-amino-4-methylpyridine (inhibitor, inhibition, selective; pIC50 7.4; human; PMID 8937711)
3. GW274150 (inhibitor, inhibition, selective; pIC50 7.2; human; PMID 15163211)
4. L-NNA (inhibitor, inhibition; pKi 6.2; human; PMID 9667974)
5. NIL (inhibitor, inhibition, selective; pIC50 5.5; human; PMID 7525961)
6. PIBTU (inhibitor, inhibition, selective; pIC50 7.3; human; PMID 7523409)
7. aminoguanidine (inhibitor, inhibition, selective; human; PMID 1378415)
8. tilarginine (inhibitor, inhibition; pKi 6.1; human)

Rank order of potency: L-arginine (Human)